Complex: FLCN-FNIP2 complex
Species: Homo sapiens
Database: CORUM
Description: FLCN-FNIP2 is a Rag-interacting complex and is necessary for mTORC1 activation by amino acids.
Functions: TOR signaling
Cell line: HEK-293T cells
Purification: coimmunoprecipitation
Reference: PMID 24095279

Subunits (2):
- FLCN (folliculin): Folliculin
- FNIP2 (folliculin interacting protein 2): Folliculin-interacting protein 2
